AraC family transcriptional regulator, regulatory protein of adaptative response / methylphosphotriester-DNA alkyltransferase methyltransferase
KEGG ortholog K13530
Symbol: adaA
EC: 2.1.1.-

Functional classification:
  KEGG Orthology (KO) > Brite Hierarchies > Protein families: genetic information processing > Transcription factors
  KEGG Orthology (KO) > Brite Hierarchies > Protein families: genetic information processing > DNA repair and recombination proteins
  Transcription factors > Prokaryotic type > Helix-turn-helix > AraC family
  DNA repair and recombination proteins > Prokaryotic type > SSBR (single strand breaks repair) > Direct repair

Genes in model organisms:
  Bacillus subtilis subsp. subtilis 168: adaA

Cross-references:
  COG: COG2169

References:
  Morohoshi F et al. Bacillus subtilis alkA gene encoding inducible 3-methyladenine DNA glycosylase is adjacent to the ada operon. J Bacteriol 175:6010-7 (1993) PMID:8376346
